Reaction: a sphingomyelin + H2O = an N-acylsphing-4-enine 1-phosphate + choline
Not balanced or not checked.
Compounds:
- a sphingomyelin (MNXM1364429; chebi:17636), C24H48N2O6P*, charge 0, SMILES [*]C(=O)N[C@@H](COP(=O)([O-])OCC[N+](C)(C)C)[C@H](O)/C=C/CCCCCCCCCCCCC
- H2O (WATER; mnx:WATER), H2O, charge 0, SMILES [H]O[H]
- an N-acylsphing-4-enine 1-phosphate (MNXM741442; chebi:57674), C19H35NO6P*, charge -2, SMILES [*]C(=O)N[C@@H](COP(=O)([O-])[O-])[C@H](O)/C=C/CCCCCCCCCCCCC
- choline (MNXM90; chebi:15354), C5H14NO, charge 1, SMILES C[N+](C)(C)CCO

The same reaction in each source database:
- Rhea: a sphingomyelin + H2O = an N-acylsphing-4-enine 1-phosphate + choline + H(+)

Names: sphingomyelin phosphodiesterase D
EC numbers: 3.1.4.41 (sphingomyelin phosphodiesterase D)
Source identifiers: Rhea 20984
MetaNetX MNXR166118
